# CoQ biosynthetic complex
Organism: Homo sapiens
Complex Portal accession: CPX-3642
Also called: Complex Q; CoQ-synthome complex

Required for the synthesis of Coenzyme Q (CoQ), an isoprenylated benzoquinone which functions as an electron carrier from complex I or II to complex III in the inner mitochondrial membrane and which also acts as an antioxidant preventing the oxidation of lipoproteins and the plasma membrane. Assembly of the complex appears to be triggered by 4-hydroxyl-3-hexaprenyl benzoate (HHB) which is a precursor of CoQ.

Gene Ontology: mitochondrial inner membrane (GO:0005743); ubiquinone biosynthetic process (GO:0006744); oxidoreductase activity, acting on paired donors, with incorporation or reduction of molecular oxygen, NAD(P)H as one donor, and incorporation of one atom of oxygen (GO:0016709); oxidoreductase activity, acting on paired donors, with incorporation or reduction of molecular oxygen, reduced flavin or flavoprotein as one donor, and incorporation of one atom of oxygen (GO:0016712); ubiquinone biosynthesis complex (GO:0110142); 3-demethylubiquinol-n 3-O-methyltransferase activity (GO:0061542); 3,4-dihydroxy-5-polyprenylbenzoic acid O-methyltransferase activity (GO:0010420); 2-polyprenyl-6-methoxy-1,4-benzoquinone methyltransferase activity (GO:0008425)

Components:
iron cation (CHEBI:24875)
FAD(3-) (CHEBI:57692)
COQ9 (Ubiquinone biosynthesis protein COQ9, mitochondrial, UniProt O75208)
COQ5 (2-methoxy-6-polyprenyl-1,4-benzoquinol methylase, mitochondrial, UniProt Q5HYK3)
COQ7 (NADPH-dependent 3-demethoxyubiquinone 3-hydroxylase, mitochondrial, UniProt Q99807)
COQ3 (Ubiquinone biosynthesis O-methyltransferase, mitochondrial, UniProt Q9NZJ6)
COQ6 (Ubiquinone biosynthesis monooxygenase COQ6, mitochondrial, UniProt Q9Y2Z9)
COQ4 (Ubiquinone biosynthesis protein COQ4 homolog, mitochondrial, UniProt Q9Y3A0)

EC: 1.14.13, 2.1.1.64, 2.1.1.114, 2.1.1.201
Evidence: physical interaction evidence used in manual assertion (ECO:0000353); intact:EBI-20593709